EC 4.1.1.111: siroheme decarboxylase (BRENDA)
BRENDA pathways: heme metabolism
MetaCyc pathways: heme b biosynthesis III (from siroheme); heme d1 biosynthesis

Protein in Desulfovibrio desulfuricans: Ddes_0286 (B8J364) [Kühner 2014a, Acharya 2016]; studied in [Palmer 2014b, Bali 2011]
Natural substrates and products in Desulfovibrio desulfuricans: siroheme -> 12,18-didecarboxysiroheme + 2 CO2 [Kühner 2014a]; siroheme -> 12,18-didecarboxysiroheme + CO2 [Palmer 2014b, Bali 2011]
Substrates and products in Desulfovibrio desulfuricans: siroheme -> 12,18-didecarboxysiroheme + 2 CO2 (incubations of individual AhbA and AhbB proteins in excess with sirohaem yields mixtures with varying levels of siroheme, monodecarboxysiroheme and didecarboxysiroheme. The monodecarboxysiroheme is not characterized further and hence it is not determined as to whether it is due to loss of the carboxylic acid from the C12 or C18 side-chain. The individual subunits, AhbA and AhbB, are capable of decarboxylating siroheme by themselves. The individual subunits form homodimers, which likely represents the active species) [Kühner 2014a]; siroheme decarboxylase binds siroheme in the barrel cavity formed by the two ferredoxin-like domains. The histidine which binds siroheme is located on a beta-strand of the ferredoxin-like domain [Acharya 2016]
Cofactors in Desulfovibrio desulfuricans: Ferredoxin [Acharya 2016]
Activators (+) in Desulfovibrio desulfuricans: Dithionite (the haem bound to the AhbA/B complex must be reduced in order for the enzyme to be most active. Treatment with excess dithionite results in a 6.5fold increase in the activity of the enzyme) [Kühner 2014a]
Inhibitors (-) in Desulfovibrio desulfuricans: monodecarboxysiroheme (single active site with a competitive inhibition model for siroheme and monodecarboxysiroheme) [Kühner 2014a]; siroheme (single active site with a competitive inhibition model for siroheme and monodecarboxysiroheme) [Kühner 2014a]; siroheme [Palmer 2014b]
Ki in Desulfovibrio desulfuricans: 0.00177 mM for siroheme (pH and temperature not specified in the publication) [Palmer 2014b]
KM in Desulfovibrio desulfuricans: 0.01174 mM for siroheme (pH and temperature not specified in the publication) [Palmer 2014b]
Function in Desulfovibrio desulfuricans: physiological function (the enzyme is involved in the alternative heme biosynthesis pathway (in bacteria and archaea)) [Kühner 2014a]
Subunits in Desulfovibrio desulfuricans: heterodimer (the individual subunits, AhbA and AhbB, are capable of decarboxylating sirohaem by themselves. The individual subunits form homodimers, which likely represents the active species. Subunits AhbA and AhbB have a stabilizing effect on each other by forming a complex) [Kühner 2014a]; heterodimer [Palmer 2014b]
Molecular weight in Desulfovibrio desulfuricans: 44000 Da (heterodimeric complex of subunits AhbA and AhbB, gel filtration) [Kühner 2014a]; 94000 Da (heterotetrameric complex of subunits AhbA and AhbB, gel filtration) [Kühner 2014a]; 39000 Da (calculated from amino acid sequence) [Palmer 2014b]; 40000 Da (gel filtration) [Palmer 2014b]
Stability in Desulfovibrio desulfuricans: subunits AhbA and AhbB have a stabilizing effect on each other by forming a complex [Kühner 2014a]
Crystal structure in Desulfovibrio desulfuricans: hanging drop vapour diffusion crystallization at 19°C [Kühner 2014a]; comparison of different heme-/siroheme-binding ferredoxin alpha + beta barrel families [Acharya 2016]; hanging drop vapor diffusion method, using 0.2 M ammonium acetate, 0.1 M sodium acetate pH 4.5, 30% (w/v) PEG 4000, 0.01 M BaCl2 [Palmer 2014b]
Cloning in Desulfovibrio desulfuricans: proteins ahbA and ahbB are cloned into distinct plasmids and expressed separately in Escherichia coli. When expressed individually the encoded proteins are highly unstable and can only be purified at very low concentrations due to their tendency to precipitate [Kühner 2014a]; expressed in Escherichia coli BL21(DE3) cells [Palmer 2014b, Bali 2011]
Purification in Desulfovibrio desulfuricans: proteins ahbA and ahbB are cloned into distinct plasmids and expressed separately in Escherichia coli. When expressed individually the encoded proteins are highly unstable and can only be purified at very low concentrations due to their tendency to precipitate [Kühner 2014a]; Ni-Sepharose column chromatography and Superdex 200 gel filtration [Palmer 2014b]
Names used in Desulfovibrio desulfuricans: Ddes_0286 [Acharya 2016]; AhbA (subunit) [Palmer 2014b]; AhbB (subunit) [Palmer 2014b]; sirohaem decarboxylase [Palmer 2014b]; AhbA-B [Bali 2011]; NirDL-G-H [Bali 2011]

Protein in Hydrogenobacter thermophilus: nirDL (D3DFS4) [Haufschildt 2014]
Natural substrates and products in Hydrogenobacter thermophilus: siroheme <=> 12,18-didecarboxysiroheme + CO2 [Haufschildt 2014]
Substrates and products in Hydrogenobacter thermophilus: 12,18-didecarboxysiroheme + CO2 <=> siroheme (100% activity) [Haufschildt 2014]; monodecarboxysiroheme -> ? (2.9% activity compared to 12,18-didecarboxysiroheme) [Haufschildt 2014]; siroheme -> 12,18-didecarboxysiroheme + 2 CO2 [Haufschildt 2014]
Variants in Hydrogenobacter thermophilus: H226Q (activity similar to wild-type) [Haufschildt 2014]; H226Q (the mutant shows impaired iron-uroporphyrin III binding while its overall activity is comparable to the wild type enzyme) [Haufschildt 2014]; H261A (almost complete inactivation. No significant changes in the characteristic absorption spectrum of the substrate analogue Fe-URO III) [Haufschildt 2014]; H261A (the mutation leads to the almost complete inactivation of the enzyme) [Haufschildt 2014]; H261S (almost complete inactivation. No significant changes in the characteristic absorption spectrum of the substrate analogue Fe-URO III) [Haufschildt 2014]; H261S (the mutation leads to the almost complete inactivation of the enzyme) [Haufschildt 2014]; H93A (almost complete inactivation. Mutant shows similar spectral changes upon binding of substrate analogue Fe-URO III as wild-type) [Haufschildt 2014]; H93A (the mutation leads to the almost complete inactivation of the enzyme) [Haufschildt 2014]; H93Q (93% decrease in activity) [Haufschildt 2014]; H93Q (the mutation leads to the almost complete inactivation of the enzyme) [Haufschildt 2014]; H93S (almost complete inactivation. Mutant shows similar spectral changes upon binding of substrate analogue Fe-URO III as wild-type) [Haufschildt 2014]; H93S (the mutation leads to the almost complete inactivation of the enzyme) [Haufschildt 2014]; R218A (activity similar to wild-type) [Haufschildt 2014]; R218A (the mutant shows impaired iron-uroporphyrin III binding while its overall activity is comparable to the wild type enzyme) [Haufschildt 2014]; R218K (activity similar to wild-type) [Haufschildt 2014]; R218K (the mutant shows iron-uroporphyrin III binding and overall activity which are comparable to the wild type enzyme) [Haufschildt 2014]; R219Q (the mutant shows impaired iron-uroporphyrin III binding while its overall activity is comparable to the wild type enzyme) [Haufschildt 2014]; R219Q, (activity similar to wild-type) [Haufschildt 2014]; Y263F (activity similar to wild-type) [Haufschildt 2014]; Y263F (the mutant shows impaired iron-uroporphyrin III binding while its overall activity is comparable to the wild type enzyme) [Haufschildt 2014]; Y95L (activity similar to wild-type) [Haufschildt 2014]; Y95L (the mutant shows impaired iron-uroporphyrin III binding while its overall activity is comparable to the wild type enzyme) [Haufschildt 2014]
Crystal structure in Hydrogenobacter thermophilus: in complex with iron-uroporphyrin III, sitting drop vapor diffusion method, using 19% (w/v) polyethylene glycol 3350, 0.1 M sodium citrate (pH 5.6), 0.18 M LiCl and 6.7 mM 4-aminobenzoic acid [Haufschildt 2014]; to 2.0 A resolution [Haufschildt 2014]
Cloning in Hydrogenobacter thermophilus: expressed in Escherichia coli BL21(DE3) cells [Haufschildt 2014]
Purification in Hydrogenobacter thermophilus: Ni-NTA column chromatography and Superdex 75 gel filtration [Haufschildt 2014]
Names used in Hydrogenobacter thermophilus: nirDL [Haufschildt 2014]

Protein in Methanosarcina barkeri: studied in [Kühner 2014a, Kühner 2014b, Palmer 2014b]; ahbA (Q46CH6), ahbB (Q46CH5) (Q46CH6: subunit AhbA, Q46CH5: subunit AhbB) [Palmer 2014a]
Natural substrates and products in Methanosarcina barkeri: siroheme -> 12,18-didecarboxysiroheme + 2 CO2 (the enzyme is involved in the alternative heme biosynthesis pathway (in bacteria and archaea)) [Kühner 2014a, Palmer 2014a]; siroheme -> 12,18-didecarboxysiroheme + CO2 [Kühner 2014b, Palmer 2014b]
Substrates and products in Methanosarcina barkeri: siroheme -> 12,18-didecarboxysiroheme + 2 CO2 [Kühner 2014a]; siroheme -> 12,18-didecarboxysiroheme + 2 CO2 (incubations of individual AhbA and AhbB proteins in excess with siroheme yield mixtures with varying levels of siroheme, monodecarboxysiroheme and didecarboxysiroheme. The monodecarboxysiroheme is not characterized further and hence it is not determined as to whether it was due to loss of the carboxylic acid from the C12 or C18 side-chain. AhbA and AhbB together catalyze the conversion of siroheme into 12,18-didecarboxysiroheme) [Palmer 2014a]
Cofactors in Methanosarcina barkeri: heme (the heme bound to the AhbA/B complex must be reduced in order for the enzyme to be most active. Treatment with excess dithionite results in a 6.5fold increase in the activity of the enzyme) [Kühner 2014a]; heme (subunit AhbA and subunit AhbB form a heterodimeric heme-binding complex) [Palmer 2014a]
Activators (+) in Methanosarcina barkeri: Dithionite (the heme bound to the AhbA/B complex must be reduced in order for the enzyme to be most active. Treatment with excess dithionite results in a 6.5fold increase in the activity of the enzyme) [Kühner 2014a]
Inhibitors (-) in Methanosarcina barkeri: not inhibited by heme [Kühner 2014b]
Function in Methanosarcina barkeri: physiological function (the enzyme is involved in the alternative heme biosynthesis pathway (in bacterioa and archaea)) [Kühner 2014a]; physiological function (the enzyme is involved in the alternative haem biosynthesis pathway (in bacteria and archaea)) [Palmer 2014a]
Subunits in Methanosarcina barkeri: heterodimer (composed of AhbA and AhbB) [Kühner 2014a]; heterodimer (subunit AhbA and subunit AhbB form a heterodimeric heme-binding complex) [Palmer 2014a]; heterodimer [Kühner 2014b, Palmer 2014b]
Molecular weight in Methanosarcina barkeri: 40000 Da (gel filtration) [Palmer 2014b]
pH optimum in Methanosarcina barkeri: 7.5 (assay at) [Palmer 2014a]
Temperature optimum in Methanosarcina barkeri: 37 °C (assay at) [Palmer 2014a]
Cloning in Methanosarcina barkeri: expression in Escherichioa coli [Palmer 2014a]; expressed in Escherichia coli BL21(DE3) cells [Kühner 2014b, Palmer 2014b]
Purification in Methanosarcina barkeri: Ni-NTA column chromatography and NAP-25 Sephadex gel filtration [Kühner 2014b]; Ni-Sepharose column chromatography and Superdex 200 gel filtration [Palmer 2014b]
Names used in Methanosarcina barkeri: AhbA/B [Kühner 2014a]; sirohaem decarboxylase [Kühner 2014a, Kühner 2014b, Palmer 2014b]; AhbAB [Palmer 2014a]; Mbar A1459/Mbar A1460 (locus names) [Palmer 2014a]; AhbA (subunit) [Kühner 2014b, Palmer 2014b]; AhbB (subunit) [Kühner 2014b, Palmer 2014b]

Protein in Desulfovibrio vulgaris: studied in [Palmer 2014b, Bali 2011]
Natural substrates and products in Desulfovibrio vulgaris: siroheme -> 12,18-didecarboxysiroheme + CO2 [Palmer 2014b, Bali 2011]
Subunits in Desulfovibrio vulgaris: heterodimer [Palmer 2014b]
Molecular weight in Desulfovibrio vulgaris: 40000 Da (gel filtration) [Palmer 2014b]
Cloning in Desulfovibrio vulgaris: expressed in Escherichia coli BL21(DE3) cells [Palmer 2014b, Bali 2011]
Purification in Desulfovibrio vulgaris: Ni-Sepharose column chromatography and Superdex 200 gel filtration [Palmer 2014b]
Names used in Desulfovibrio vulgaris: AhbA (subunit) [Palmer 2014b]; AhbB (subunit) [Palmer 2014b]; sirohaem decarboxylase [Palmer 2014b]; AhbA-B [Bali 2011]; NirDL-G-H [Bali 2011]

Protein in Hydrogenobacter thermophilus DSM 6534: nirDL (D3DFS4) [Haufschildt 2014]
Natural substrates and products in Hydrogenobacter thermophilus DSM 6534: siroheme <=> 12,18-didecarboxysiroheme + CO2 [Haufschildt 2014]
Substrates and products in Hydrogenobacter thermophilus DSM 6534: 12,18-didecarboxysiroheme + CO2 <=> siroheme (100% activity) [Haufschildt 2014]; monodecarboxysiroheme -> ? (2.9% activity compared to 12,18-didecarboxysiroheme) [Haufschildt 2014]; siroheme -> 12,18-didecarboxysiroheme + 2 CO2 [Haufschildt 2014]

Protein in Desulfovibrio desulfuricans DSM 6949: Ddes_0286 (B8J364) [Kühner 2014a, Acharya 2016]
Natural substrates and products in Desulfovibrio desulfuricans DSM 6949: siroheme -> 12,18-didecarboxysiroheme + 2 CO2 [Kühner 2014a]
Substrates and products in Desulfovibrio desulfuricans DSM 6949: siroheme -> 12,18-didecarboxysiroheme + 2 CO2 (incubations of individual AhbA and AhbB proteins in excess with sirohaem yields mixtures with varying levels of siroheme, monodecarboxysiroheme and didecarboxysiroheme. The monodecarboxysiroheme is not characterized further and hence it is not determined as to whether it is due to loss of the carboxylic acid from the C12 or C18 side-chain. The individual subunits, AhbA and AhbB, are capable of decarboxylating siroheme by themselves. The individual subunits form homodimers, which likely represents the active species) [Kühner 2014a]; siroheme decarboxylase binds siroheme in the barrel cavity formed by the two ferredoxin-like domains. The histidine which binds siroheme is located on a beta-strand of the ferredoxin-like domain [Acharya 2016]

Protein in Methanosarcina barkeri DSM 804: ahbA (Q46CH6), ahbB (Q46CH5) (Q46CH6: subunit AhbA, Q46CH5: subunit AhbB) [Palmer 2014a]
Natural substrates and products in Methanosarcina barkeri DSM 804: siroheme -> 12,18-didecarboxysiroheme + 2 CO2 (the enzyme is involved in the alternative heme biosynthesis pathway (in bacteria and archaea)) [Palmer 2014a]
Substrates and products in Methanosarcina barkeri DSM 804: siroheme -> 12,18-didecarboxysiroheme + 2 CO2 (incubations of individual AhbA and AhbB proteins in excess with siroheme yield mixtures with varying levels of siroheme, monodecarboxysiroheme and didecarboxysiroheme. The monodecarboxysiroheme is not characterized further and hence it is not determined as to whether it was due to loss of the carboxylic acid from the C12 or C18 side-chain. AhbA and AhbB together catalyze the conversion of siroheme into 12,18-didecarboxysiroheme) [Palmer 2014a]

Protein in Desulfovibrio desulfuricans ATCC27774: studied in [Palmer 2014b]
Natural substrates and products in Desulfovibrio desulfuricans ATCC27774: siroheme -> 12,18-didecarboxysiroheme + CO2 [Palmer 2014b]

References:
[Kühner 2014a] Kühner, M.; Haufschildt, K.; Neumann, A.; Storbeck, S.; Streif, J.; Layer, G. The alternative route to heme in the methanogenic archaeon Methanosarcina barkeri (2014), Archaea, 2014, 327637.
[Palmer 2014a] Palmer, D.J.; Schroeder, S.; Lawrence, A.D.; Deery, E.; Lobo, S.A.; Saraiva, L.M.; McLean, K.J.; Munro, A.W.; Ferguson, S.J.; Pickersgill, R.W.; Brown, D.G.; Warren, M.J. The structure, function and properties of sirohaem decarboxylase - an enzyme with structural homology to a transcription factor family that is part of the alternative haem biosynthesis pathway (2014), Mol. Microbiol., 93, 247-261.
[Kühner 2014b] Kühner, M.; Haufschildt, K.; Neumann, A.; Storbeck, S.; Streif, J.; Layer, G. The alternative route to heme in the methanogenic archaeon Methanosarcina barkeri (2014), Archaea, 2014, 327637 .
[Acharya 2016] Acharya, G.; Kaur, G.; Subramanian, S. Evolutionary relationships between heme-binding ferredoxin alpha + beta barrels (2016), BMC Bioinformatics, 17, 168 .
[Haufschildt 2014] Haufschildt, K.; Schmelz, S.; Kriegler, T.M.; Neumann, A.; Streif, J.; Arai, H.; Heinz, D.W.; Layer, G. The crystal structure of siroheme decarboxylase in complex with iron-uroporphyrin III reveals two essential histidine residues (2014), J. Mol. Biol., 426, 3272-3286 .
[Palmer 2014b] Palmer, D.J.; Schroeder, S.; Lawrence, A.D.; Deery, E.; Lobo, S.A.; Saraiva, L.M.; McLean, K.J.; Munro, A.W.; Ferguson, S.J.; Pickersgill, R.W.; Brown, D.G.; Warren, M.J. The structure, function and properties of sirohaem decarboxylase - an enzyme with structural homology to a transcription factor family that is part of the alternative haem biosynthesis pathway (2014), Mol. Microbiol., 93, 247-261 .
[Bali 2011] Bali, S.; Lawrence, A.; Lobo, S.; Saraiva, L.; Golding, B.; Palmer, D.; Howard, M.; Ferguson, S.; Warren, M. Molecular hijacking of siroheme for the synthesis of heme and d1 heme (2011), Proc. Natl. Acad. Sci. USA, 108, 18260-18265 .